MNXR102372: Phospho-N-acetylmuramoyl-pentapeptide-transferase (gamma-glutamate)

Reaction: UMP + Undecaprenyl-diphospho-N-acetylmuramoyl-L-alanyl-gamma-D-glutamyl-L-lysyl-D-alanyl-D-alanine = UDP-N-acetylmuramoyl-L-alanyl-gamma-D-glutamyl-L-lysyl-D-alanyl-D-alanine + Undecaprenyl phosphate
Not balanced or not checked.
Compounds:
- UMP (MNXM1104823; chebi:57865), C9H11N2O9P, charge -2, SMILES O=C1C=CN([C@@H]2O[C@H](COP(=O)([O-])[O-])[C@@H](O)[C@H]2O)C(=O)N1
- Undecaprenyl-diphospho-N-acetylmuramoyl-L-alanyl-gamma-D-glutamyl-L-lysyl-D-alanyl-D-alanine (MNXM732173; biggM:uaGgla)
- UDP-N-acetylmuramoyl-L-alanyl-gamma-D-glutamyl-L-lysyl-D-alanyl-D-alanine (MNXM730305; biggM:uGgla)
- Undecaprenyl phosphate (MNXM733031; biggM:udcpp), C55H90O4P, charge -1, SMILES CC(C)=CCCC(C)=CCCC(C)=CCCC(C)=CCCC(C)=CCCC(C)=CCCC(C)=CCCC(C)=CCCC(C)=CCCC(C)=CCCC(C)=CCOP(=O)([O-])O
EC numbers: 2.7.8.13 (phospho-N-acetylmuramoyl-pentapeptide-transferase)

The same reaction in each source database:
- BiGG PAPPT2 (Phospho-N-acetylmuramoyl-pentapeptide-transferase (gamma-glutamate)): UMP C9H11N2O9P + Undecaprenyl-diphospho-N-acetylmuramoyl-L-alanyl-gamma-D-glutamyl-L-lysyl-D-alanyl-D-alanine = Undecaprenyl phosphate + UDP-N-acetylmuramoyl-L-alanyl-gamma-D-glutamyl-L-lysyl-D-alanyl-D-alanine
